Caption: A schematic illustration shows the ameliorating effect of ethyl acetate fraction from persimmon (EFDK) in TMT-induced behavioral and memory dysfunction in ICR mice via regulation of the JNK/Akt signaling and apoptotic pathways.
Paper: Ethyl Acetate Fraction from Persimmon (Diospyros kaki) Ameliorates Cerebral Neuronal Loss and Cognitive Deficit via the JNK/Akt Pathway in TMT-Induced Mice. Jong Min Kim, et al. Int J Mol Sci. 2018 May;19(5):1499. PMC5983595, Figure 11
Pathway figure: Schematic illustration shows the ameliorating effect of ethyl acetate fraction from persimmon (EFDK) in TMT-induced behavioral and memory dysfunction in ICR mice via regulation of the JNK/Akt signaling and apoptotic pathways
